Automatic matches of the figure's words to Mus musculus gene names (unchecked): Rif1, Od, Prmt1

Caption: Domain structures and functions of 53BP1. Recruitment of 53BP1 to DSB sites requires the minimal focus forming region, comprising the OD, the GAR motif, the tandem Tudor domain, the UDR motif, and the LC8 binding domain. The N-terminal S-T/Q phosphorylation sites mediate interactions with PTIP and RIF1/Shieldin/CST/Polα/Primase axis, which control DNA end resection. The C-terminal includes two BRCT domains connected in series, which are 53BP1 interacting with other proteins in a phosphorylation-independent pathway, such as p53 and MUM1 (or EXPAND1). 53BP1; p53-binding protein 1; DSB, double-strand break; OD, oligomerization domain; GAR, glycine-arginine-rich; UDR, ubiquitin-dependent recognition; LC8, dynein light chain; PTIP, Pax transactivation domain-interacting protein; BRCT, breast cancer type 1 susceptibility protein carboxyl-terminal; RIF1, RAP1-interacting factor 1; MUM1, mutated melanoma-associated antigen 1; CST, CTC1-STN1-TEN1; Polα, polymerase-α; DYNLL1, dynein light chain 1; PRMT1, protein arginine N-methyltransferase 1; H2AX, H2A histone family member X.
Paper: Multifaceted regulation and functions of 53BP1 in NHEJ-mediated DSB repair (Review). Tiantian Lei, et al. Int J Mol Med. 2022 Jul;50(1):90. PMC9162042, F1
Pathway figure: Multifaceted regulation and functions of 53BP1 in NHEJ-mediated DSB repair (Review)
